EC 1.1.1.229: diethyl 2-methyl-3-oxosuccinate reductase

Class: Oxidoreductases (EC 1.-.-.-) > Acting on the CH-OH group of donors (EC 1.1.-.-) > With NAD(+) or NADP(+) as acceptor (EC 1.1.1.-)
Reaction catalysed:
- diethyl (2R,3R)-2-methyl-3-hydroxysuccinate + NADP(+) = diethyl 2-methyl-3-oxosuccinate + NADPH + H(+)
Rhea reactions: diethyl (2R,3R)-2-methyl-3-hydroxysuccinate + NADP(+) = diethyl 2-methyl-3-oxosuccinate + NADPH + H(+) (RHEA:21008)
Comments:
- Also acts on diethyl (2S,3R)-2-methyl-3-hydroxysuccinate; and on the corresponding dimethyl esters.
